# SPR
Organism: Homo sapiens

Complexes listed under this subunit:
- SPR x6 [PDB; PDB:4j7x, PDB:6i6t, PDB:6i79, PDB:7dsf, PDB:4hwk, PDB:4xwy, PDB:1z6z, PDB:4z3k]